MNXR119349: reaction in the MetaNetX namespace

Reaction: diphosphate + diazepinomicin = (2E,6E)-farnesyl diphosphate + 4,6,8-trihydroxydibenzodiazepinone
Mass and charge balanced.
Compounds:
- diphosphate (MNXM11; chebi:33019), HO7P2, charge -3, SMILES [H]OP(=O)([O-])OP(=O)([O-])[O-]
- diazepinomicin (MNXM149027; chebi:156321), C28H34N2O4, charge 0, SMILES CC(C)=CCC/C(C)=C/CC/C(C)=C/CN1C(=O)C2=C(NC3=C1C=C(O)C=C3O)C(O)=CC=C2
- (2E,6E)-farnesyl diphosphate (MNXM1363833; chebi:175763), C15H25O7P2, charge -3, SMILES CC(C)=CCC/C(C)=C/CC/C(C)=C/COP(=O)([O-])OP(=O)([O-])[O-]
- 4,6,8-trihydroxydibenzodiazepinone (MNXM148652; metacycM:CPD-16633), C13H10N2O4, charge 0, SMILES O=C1NC2=CC(O)=CC(O)=C2NC2=C1C=CC=C2O
EC numbers: 2.5.1.M31

The same reaction in each source database:
- MetaCyc RXN-15400: 4,6,8-trihydroxydibenzodiazepinone + (2E,6E)-farnesyl diphosphate => diazepinomicin + diphosphate
- ModelSEED rxn46191: Farnesyldiphosphate + 4,6,8-trihydroxydibenzodiazepinone = PPi + H+ + 11H-dibenzo(b,E)(1,4)diazepin-11-one, 5,10-dihydro-4,6,8-trihydroxy-10-((2E,6E)-3,7,11-trimethyl-2,6,10-dodecatrien-1-yl)-
